Schematic diagram illustrating that TNIP3 overexpression inhibited cardiac remodelling induced by ISO by attenuating inflammation via the PI3K/Akt/NFKB signalling pathway
Tumour necrosis factor alpha-induced protein 3-interacting protein 3 overexpression protects against arrhythmogenic remodelling in the heart failure mice. Hongjie Yang, et al. Europace. 2025 Jan;27(1). PMC11757166, F10

Schematic diagram illustrating that TNIP3 overexpression inhibited cardiac remodelling induced by ISO by attenuating inflammation via the PI3K/Akt/NF-κB signalling pathway. ISO increases TNIP3 expression, which activates PI3K/Akt signalling and promotes NF-κB signalling pathway activation, thus promoting inflammatory response, which leads to arrhythmogenic remodelling and eventually ventricular arrhythmia

Possible Homo sapiens genes, matched automatically to the figure's text: PIK3CA, PIK3CB, PIK3CD, PIK3CG, PIK3R3, PIK3R4, PIK3R5, PIK3R6, PIK3R1, PIK3R2, AKT1, AKT2, AKT3, GJA1, NFKB1, SCN5A, CACNA1C
